Reaction: 2-Oxoglutarate + 2-Methylglutamate <-> L-Glutamate + CO2 + Levulinic acid (SABIO-RK)

Escherichia coli: 4-aminobutyrate transaminase (EC 2.6.1.19), gabT (P22256), puuE (P50457). Source: Kinetic and crystallographic analysis of active site mutants of Escherichia coli gamma-aminobutyrate aminotransferase (PMID 15723541).
  - 2-Methylglutamate + 2-Oxoglutarate => CO2 + Levulinic acid + L-Glutamate; cofactor Pyridoxal phosphate
  - 2-Oxoglutarate + 2-Methylglutamate => Levulinic acid + L-Glutamate + CO2; cofactor Pyridoxal phosphate
  - 2-Oxoglutarate + 2-Methylglutamate => L-Glutamate + Levulinic acid + CO2; cofactor Pyridoxal phosphate
Escherichia coli: 4-aminobutyrate transaminase (EC 2.6.1.19), puuE (P50457), gabT (P22256). Source: Kinetic and crystallographic analysis of active site mutants of Escherichia coli gamma-aminobutyrate aminotransferase (PMID 15723541).
  - 2-Oxoglutarate + 2-Methylglutamate => CO2 + Levulinic acid + L-Glutamate; cofactor Pyridoxal phosphate; pH 8, 25 °C; concentration(2-Methylglutamate) 0.08 M, concentration(Pyridoxal phosphate) 4e-05 M, concentration(2-Oxoglutarate) 0.0024 M, kcat 0.00092 ± 9e-05 s^-1
  - 2-Methylglutamate + 2-Oxoglutarate => CO2 + L-Glutamate + Levulinic acid; cofactor Pyridoxal phosphate
  - 2-Oxoglutarate + 2-Methylglutamate => CO2 + Levulinic acid + L-Glutamate; cofactor Pyridoxal phosphate
  - 2-Methylglutamate + 2-Oxoglutarate => CO2 + Levulinic acid + L-Glutamate; cofactor Pyridoxal phosphate